MNXR181240: alcohol dehydrogenase [NAD(P)+]

Reaction: (4S)-(+)-ipsdienol (MNXM30303) + NADP(+) (MNXM5) = NADPH (MNXM738702) + Phellandral (MNXM74856)
Not balanced or not checked.
Compounds:
- (4S)-(+)-ipsdienol (MNXM30303; metacycM:CPD-8834), C10H16O, charge 0, SMILES C=CC(=C)C[C@H](O)C=C(C)C
- NADP(+) (MNXM5; chebi:58349), C21H25N7O17P3, charge -3, SMILES NC(=O)C1=CC=C[N+]([C@@H]2O[C@H](COP(=O)([O-])OP(=O)([O-])OC[C@H]3O[C@@H](N4C=NC5=C4N=CN=C5N)[C@H](OP(=O)([O-])[O-])[C@@H]3O)[C@@H](O)[C@H]2O)=C1
- NADPH (MNXM738702; chebi:57783), C21H26N7O17P3, charge -4, SMILES NC(=O)C1=CN([C@@H]2O[C@H](COP(=O)([O-])OP(=O)([O-])OC[C@H]3O[C@@H](N4C=NC5=C4N=CN=C5N)[C@H](OP(=O)([O-])[O-])[C@@H]3O)[C@@H](O)[C@H]2O)C=CC1
- Phellandral (MNXM74856; chebi:167401), C10H16O, charge 0, SMILES CC(C)C1CC=C(C=O)CC1
EC numbers: 1.1.1.71 (alcohol dehydrogenase [NAD(P)(+)])

The same reaction in each source database:
- ModelSEED rxn35904 (alcohol dehydrogenase [NAD(P)+]; ALCOHOL-DEHYDROGENASE-NADP+-RXN.c.metaexp.CPD-12467_CPD-8834_NADP_NADPH; alcohol dehydrogenase [NAD(P)]; alcohol:NAD(P)+ oxidoreductase; aldehyde reductase (NADPH/NADH); retinal reductase): NADP + H+ + (-)-ipsdienol = NADPH + 4-isopropylcyclohexenecarbaldehyde
